Drug: Tifacogin (USAN/INN)
KEGG drug D06142

Properties:
  Formula: C1400H2167N395O422S23
  Exact mass: 32000.3827
  Mol weight: 32021.13
  Type: Peptide
  Sequence: ADSEEDEEHT IITDTELPPL KLMHSFCAFK ADDGPCKAIM KRFFFNIFTR QCEEFIYGGC EGNQNRFESL EECKKMCTRD NANRIIKTTL QQEKPDFCFL EEDPGICRGY ITRYFYNNQT KQCERFKYGG CLGNMNNFET LEECKNICED GPNGFQVDNY GTQLNAVNNS LTPQSTKVPS LFEFHGPSWC LTPADRGLCR ANENRFYYNS VIGKCRPFKY SGCGGNENNF TSKQECLRAC KKGFIQRISK GGLIKTKRKR KKQRVKIAYE EIFVKNM

Efficacy:
  Anticoagulant, Lipoprotein associated coagulation inhibitor

Targets:
  F3 (CD142, TF)
  F7a

Pathways of the targets:
  Complement and coagulation cascades (hsa04610)

Class:
  Blood modifier agent
  DG01950  Antithrombotic agent
  DG01707  Fibrinolytic
  DG01662  Factor Xa inhibitor

Classification:
  Drug groups > Blood modifier agent > DG01950  Antithrombotic agent > DG01707  Fibrinolytic
  Drug groups > Blood modifier agent > DG01950  Antithrombotic agent > DG01662  Factor Xa inhibitor
  Target-based classification of drugs > Peptidases and inhibitors > Serine peptidases > Chymotrypsin family > F3 (CD142, TF)
  Target-based classification of drugs > Peptidases and inhibitors > Serine peptidases > Chymotrypsin family > F7a

Comment:
  recombinant tissue factor pathway inhibitor

Cross-references:
  CAS: 148883-56-1
  PubChem: 47207800
